Pathway figure: Sex steroid hormones differentially regulate CYP2D in female wild-type and CYP2D6-humanized mice
Paper: Sex steroid hormones differentially regulate CYP2D in female wild-type and CYP2D6-humanized mice. Maria Konstandi, et al. J Endocrinol. ;245(2):301-314. PMC7202972, S1
Text mining of the figure suggests these Homo sapiens genes: JAK2, STAT5B, GHR, CENPM, FOXO1B, PIK3CA, PIK3CB, PIK3CD, PIK3CG, PIK3R3, PIK3R4, PIK3R5, PIK3R6, PIK3R1, PIK3R2, AKT1, AKT2, AKT3

Caption: Panel A. Down-regulating effect of growth hormone (GH) on Cyp2d22. GH activates its receptor (GHR) on hepatocyte membrane, which then activates Jak2, an effect followed by phosphorylation of the signal transducer and activator of transcription 5b (STAT5b), which dimerizes and then binds to a specific element on the promoter of Cyp2d22 gene, thus inhibiting its transcription. Panel B. Up-regulating effect of progesterone on Cyp2d22. Progesterone inhibits the insulin-induced activation of the PI3k/AKT/FOXO1β signaling pathway (), thus preventing the translocation of the forkhead box protein O1β (FOXO1β) into the cytoplasm, an effect that favors the transcription of Cyp2d22. Dotted lines depict inhibition.
